Organism: Homo sapiens
Source: UbiBrowser, known E3 ligase substrates

Substrates (2):
- IRF7 (interferon regulatory factor 7): PMID 25907537
- TRAF3 (TNF receptor associated factor 3): PMID 32562145

E3 family: RING
E3 ubiquitin ligase: TRIM35 (tripartite motif containing 35)
